L-isoleucine biosynthesis I (from threonine)

Organism: Escherichia coli K-12 MG1655
Source: EcoCyc 27.1

Reaction steps:
1. L-threonine => (2Z)-2-aminobut-2-enoate + H2O (RXN-15122)
   part of the overall reaction L-threonine => 2-oxobutanoate + ammonium
   enzyme: threonine deaminase, encoded by ilvA (b3772); cofactors: pyridoxal 5'-phosphate; activated by L-valine; inhibited by D-cysteine, L-cysteine, isoleucine tetrazole, L-leucine, L-isoleucine; Km L-threonine 8000 µM; evidence: experimental, PMID 4573981, 11527960. Note: Inhibition by cysteine is partially competitive with respect to threonine [PMID 7007336].
   enzyme: threonine dehydratase, encoded by tdcB (b3117); cofactors: pyridoxal 5'-phosphate; activated by AMP (allosteric); inhibited by glyoxylate, D-threonine (competitive), a 2-oxo acid, pyruvate, 2-oxobutanoate (competitive), D-serine (competitive); Km L-threonine 70000 µM, L-threonine 11000 µM; evidence: experimental, PMID 4889010, 378926, 6751404. Note: In the absence of the activator AMP, the reported Km for L-threonine rises to 90 mM [PMID 4889010]. Similarly, in another study a Km of 4.55 mM has been reported for L-threonine in the presence of AMP, and a Km of 102 mM in the absence of AMP [PMID 4865701].  Using partially purified protein, a Km for L-threonine of 4.2 mM has been reported [PMID 14285512].  The optimal pH for this enzymatic reaction is not a range, but rather a bimodal distribution, with optimal activity peaks at pH 8 and pH 9.5 [PMID 14285512].  This reaction is irreversible in the presence of the activator AMP. AMP also prevents inhibition by α-ketobutyrate [PMID 4346334].
2. (2Z)-2-aminobut-2-enoate => 2-iminobutanoate (RXN-15121; spontaneous)
   part of the overall reaction O-succinyl-L-homoserine + H2O => H+ + 2-oxobutanoate + succinate + ammonium
   enzyme: O-succinylhomoserine lyase, encoded by metB (b3939); Km O-succinyl-L-homoserine 330 µM; evidence: experimental, PMID 2405903, 14503880. Note: This γ-elimination (deamination) reaction occurs in the absence of L-cysteine. O-succinyl-L-homoserine is hydrolyzed to succinate, ammonia and 2-oxobutanoate (α-ketobutyrate) [PMID 2405903, 14503880].
3. 2-iminobutanoate + H2O => 2-oxobutanoate + ammonium (EC 3.5.99.10; RXN-15123; spontaneous)
   enzyme: 2-iminobutanoate/2-iminopropanoate deaminase, encoded by ridA (b4243); evidence: experimental, PMID 23696645
   follows step 1
4. H+ + pyruvate + 2-oxobutanoate => (S)-2-aceto-2-hydroxybutanoate + CO2 (EC 2.2.1.6; ACETOOHBUTSYN-RXN)
   enzyme: acetohydroxybutanoate synthase, encoded by ilvM (b3769) + ilvG (G8221); cofactors: FAD, thiamine diphosphate; inhibited by L-valine, L-leucine; evidence: experimental, PMID 9581571
   enzyme: acetohydroxybutanoate synthase, encoded by ilvN (b3670) + ilvB (b3671); cofactors: thiamine diphosphate, FAD, Mg2+; inhibited by L-valine, L-lysine; evidence: experimental, PMID 370104. Note: The Ki for L-valine is 0.1 mM [PMID 370104].
   enzyme: acetohydroxybutanoate synthase, encoded by ilvH (b0078) + ilvI (b0077); cofactors: thiamine diphosphate, Mg2+, FAD; inhibited by L-leucine, L-valine; Km pyruvate 7600 µM; evidence: experimental, PMID 2675968
   follows step 1
5. H+ + (S)-2-aceto-2-hydroxybutanoate + NADPH => (R)-2,3-dihydroxy-3-methylpentanoate + NADP+ (EC 1.1.1.86; ACETOOHBUTREDUCTOISOM-RXN)
   enzyme: (R)-2,3-dihydroxy-3-methylpentanoate:NADP+ oxidoreductase (isomerizing), encoded by ilvC (b3774); Km (S)-2-aceto-2-hydroxybutanoate 2 µM; evidence: experimental, PMID 4562389, 13759955, 2189496
6. (R)-2,3-dihydroxy-3-methylpentanoate => (S)-3-methyl-2-oxopentanoate + H2O (EC 4.2.1.9; DIHYDROXYMETVALDEHYDRAT-RXN)
   enzyme: 2,3-dihydroxy-3-methylvalerate hydro-lyase, encoded by ilvD (b3771); cofactors: [4Fe-4S] iron-sulfur cluster; inhibited by p-chloromercuribenzoate, NaF; evidence: experimental, PMID 13727223
7. (S)-3-methyl-2-oxopentanoate + L-glutamate <=> L-isoleucine + 2-oxoglutarate (EC 2.6.1.42; BRANCHED-CHAINAMINOTRANSFERILEU-RXN)
   enzyme: isoleucine transaminase, encoded by ilvE (b3770); cofactors: pyridoxal 5'-phosphate; Km (S)-3-methyl-2-oxopentanoate 100 µM, 2-oxoglutarate 1280 µM, L-isoleucine 520 µM; evidence: experimental, PMID 378964

Genes (13): ilvA, tdcB, metB, ridA, ilvM, ilvG, ilvN, ilvB, ilvH, ilvI, ilvC, ilvD, ilvE

Identifier: ILEUSYN-PWY
Pathway class: Isoleucine Biosynthesis
Part of: superpathway of branched chain amino acid biosynthesis; superpathway of L-threonine metabolism
Linked pathways: L-threonine -> L-threonine biosynthesis
Evidence: experimental
References: PMID 4573981, 370104, 2675968, 4562389, 13727223, 378964

Summary:
The pathway of isoleucine biosynthesis from threonine is a five-step pathway that shares its last four steps with the pathway of valine biosynthesis. These entwined pathways are part of the superpathway of branched chain amino acid biosynthesis that generates not only isoleucine and valine, but also leucine.

As a consequence of having several of its component enzymes involved in the synthesis of three different amino acids, the pathway of isoleucine biosynthesis is subject to regulation by all three amino acids. The first enzyme in the pathway, L-threonine deaminase, is downregulated by isoleucine and leucine, but is upregulated by valine. The following pathway step, catalyzed by acetohydroxybutanoate synthases (AHAS) I and III, is inhibited by all three amino acids. This apparent paradox of valine stimulation of step one followed by valine inhibition of step two is a product of the preference of AHAS III for processing of the isoleucine precursor 2-oxobutanoate rather than the valine precursor pyruvate. When valine is abundant in the cell, both AHAS enzymes are inhibited, blocking valine production and potentially disrupting isoleucine synthesis as well. However, the stimulation of L-threonine deaminase generates a substantial pool of 2-oxobutanoate. Combined with the high affinity of AHAS III for this compound, this allows the isoleucine synthesis to continue despite inhibition caused by the parallel valine synthesis pathway.

Enteric bacteria such as ECOLI and Salmonella enterica have been shown to possess two types of threonine dehydratases - a catabolic enzyme, which is induced by threonine, and a constitutively-produced biosynthetic enzyme [PMID 13405870]. Both enzymes convert threonine to 2-oxobutanoate, but differ in their regulation and expression.
